Putative model for the formation of stable and labile LTM of aversive (fear) and appetitive (drug) stimulus
The strength of aversive and appetitive associations and maladaptive behaviors. Yossef Itzhak, et al. IUBMB Life. ;66(8):559-571. PMC4175009, F5

A putative model for the formation of stable and labile LTM of aversive (fear) and appetitive (drug) stimulus. The N-methyl-D-aspartate receptor (NMDAR) has a major role in synaptic plasticity associated with a) formation of fear memory and b) drugs of abuse. nNOS is linked to the NMDAR through PSD 95, and increased calcium influx activates nNOS (). The increased NO level stimulates the soluble guanylate cyclase (sGC) leading to cGMP-mediated activation of PKG which subsequently stimulates ERK1/2. NO can induce histone acetylation and subsequent transcriptional activity through S-nitrosylation of HDAC2 (). This pathway is likely involved in consolidation labile of LTM. NO signaling may further modulate pCREB levels (,,), as depicted in ; transcription that develops through NO-pCREB pathway may also result in labile LTM. On the other hand, other downstream NMDAR signaling molecules as well as D1/D5 dopamine receptors may activate PKA signaling molecules which are recruited for the formation of a stable LTM. This alternate pathway (left side) may involve PKA/ERK/pCREB/CBP (CREB binding protein); CBP is a main histone acetyltransferase involved in consolidation of LTM (). Transcriptional activity through this pathway may be different than that generated through the NO signaling pathway; as a result the memory strength encoded by each pathway could be different.
